sog-2 (WB:WBGene00004935)
Organism: Caenorhabditis elegans
Type: Gene Ontology causal activity model

Annotated activities:
- WBGene00004935 acts causally upstream of or within embryo development ending in birth or egg hatching [genetic interaction: PMID 8307319]
- WBGene00004935 acts causally upstream of or within germ cell development [genetic interaction: PMID 8307319]